Candidate Homo sapiens genes, from OCR of the figure and alias matching: AKT1, AKT2, AKT3, SLC2A1, HIF1A, CHRM1, SNRNP35, IL16, TNF, IL13, IL4

Caption: Targeting immunometabolism in macrophages to prevent graft rejection. Monocytes from the circulation enter a transplant and acquire either proinflammatory functions (M1) that contribute to graft rejection or immunoregulatory functions (M2) that promote graft tolerance. M2 macrophages generate energy mainly through oxidative phosphorylation (OxPhos) and glutamine metabolism, while M1 macrophages increase metabolic flux through the pentose phosphate pathway (PPP) and glycolysis. HIF-1α and Akt increase glycolysis by upregulating the expression of glycolytic enzymes and the glucose transporter GLUT1, respectively. The cholesterol pathway intermediate mevalonate, which can be blocked using statins, is involved in the epigenetic fixation of the proinflammatory phenotype. Itaconate is an anti-inflammatory metabolite whose expression is upregulated upon macrophage activation
Paper: The innate immune response to allotransplants: mechanisms and therapeutic potentials. Jordi Ochando, et al. Cell Mol Immunol. 2019 Apr;16(4):350-356. PMC6462017, F2
Pathway figure: Targeting immunometabolism in macrophages to prevent graft rejection
